EC 2.5.1.76: cysteate synthase (BRENDA)
Synonyms: MA3297
BRENDA pathways: coenzyme M biosynthesis
MetaCyc pathways: coenzyme M biosynthesis II

Protein in Methanosarcina acetivorans: MA_3297 (Q8TKU7) [Graham 2009]
Substrates and products in Methanosarcina acetivorans: L-phosphoserine + sulfite -> L-cysteate + phosphate [Graham 2009]; no reaction in absence of sulfite, no cysteine synthase activity. No substrates are: thiosulfate, nitrite, cyanide or thiocyanide anions [Graham 2009]
Inhibitors (-) in Methanosarcina acetivorans: DL-2-amino-3-phosphonopropionate [Graham 2009]; DL-2-Amino-4-phosphonobutanoate [Graham 2009]; DL-2-amino-5-phosphonopentanoate (1 mM, more than 80% reemaining activity) [Graham 2009]; L-aspartate [Graham 2009]; L-cysteate [Graham 2009]; L-lysine (1 mM, more than 80% reemaining activity) [Graham 2009]; L-serine [Graham 2009]; L-threonine (1 mM, more than 80% reemaining activity) [Graham 2009]; not inhibitory: L-glutamate, D-glutamate, L-glutamine or L-homoserine [Graham 2009]; O-acetyl-L-serine (1 mM, more than 80% reemaining activity) [Graham 2009]
IC50 in Methanosarcina acetivorans: 1.14 mM for DL-2-amino-3-phosphonopropionate (pH 7.0, 37°C) [Graham 2009]; 12.6 mM for L-cysteate (pH 7.0, 37°C) [Graham 2009]; 15.9 mM for L-aspartate (pH 7.0, 37°C) [Graham 2009]; 16.5 mM for DL-2-Amino-4-phosphonobutanoate (pH 7.0, 37°C) [Graham 2009]; 37.1 mM for L-serine (pH 7.0, 37°C) [Graham 2009]
KM in Methanosarcina acetivorans: 0.43 mM for L-phosphoserine (pH 7.0, 37°C) [Graham 2009]
kcat in Methanosarcina acetivorans: 0.18 s-1 for L-phosphoserine (pH 7.0, 37°C) [Graham 2009]
Specific activity in Methanosarcina acetivorans: 0.015 µmol/min/mg (pH 7.0, 37°C) [Graham 2009]
Variants in Methanosarcina acetivorans: expression of truncated protein lacking the first 43 codons of the gene results in an insoluble protein. The refolded protein catalyzes the elimination of phosphate from L-phosphoserine with a rate of 3% of the full-length protein. It forms a monomer of 42300 Da instead of the trimer of the native protein [Graham 2009]
Subunits in Methanosarcina acetivorans: trimer (3 * 46000, SDS-PAGE) [Graham 2009]
Molecular weight in Methanosarcina acetivorans: 46000 Da (3 * 46000, SDS-PAGE) [Graham 2009]; 132000 Da (gel filtration) [Graham 2009]
Cloning in Methanosarcina acetivorans: expression in Escherichia coli [Graham 2009]
Renaturation in Methanosarcina acetivorans: expression of truncated protein lacking the first 43 codons of the gene results in an insoluble protein. The refolded protein catalyzes the elimination of phosphate from L-phosphoserine with a rate of 3% of the full-length protein [Graham 2009]
Names used in Methanosarcina acetivorans: MA3297 [Graham 2009]

References:
[Graham 2009] Graham, D.E.; Taylor, S.M.; Wolf, R.Z.; Namboori, S.C. Convergent evolution of coenzyme M biosynthesis in the Methanosarcinales: cysteate synthase evolved from an ancestral threonine synthase (2009), Biochem. J., 424, 467-478.